CALCOCO2 (Homo sapiens): relations recorded in Comparative Toxicogenomics Database

CALCOCO2 is affected by Arsenic [PMID 25304211]; Bisphenol B [PMID 34186270]; Manganese [PMID 17175027]; Tanshinone I [PMID 15849732]; acrolein [PMID 32699268]; acrylamide [PMID 32763439]; alpha-pinene [PMID 32699268]; benzo[a]pyrene [PMID 27901495]; cisplatin [PMID 27392435]; cobalt dichloride [PMID 19320972]; copper(II) sulfate [PMID 19549813]; cyclosporin A [PMID 25562108]; dioxygen [PMID 17175027]; doxorubicin [PMID 29803840]; gallic acid [PMID 34408198]; lead(0) [PMID 19921347]; manganese(II) chloride [PMID 17175027]; ozone [PMID 32699268]; paracetamol [PMID 22230336]; sunitinib [PMID 31533062]; trichostatin A [PMID 24935251, 28542535]; urethane [PMID 28818685]; valproic acid [PMID 17963808, 23179753, 25979313, 29154799]; volatile organic compound [PMID 32699268].